Organism: Homo sapiens
Source: CORUM
Cell line: HEK293 EBNA cells
Purification: coimmunoprecipitation
Reference: PMID 27789271

Subunits (2):
- GBA1 (glucosylceramidase beta 1): Lysosomal acid glucosylceramidase
- GRN (granulin precursor): Progranulin

Complex: GBA1-GRN complex
GRN directly binds to GCase (GBA1) and is essential for the lysosomal appearance of GCase. GRN deficiency results in aggregation of GCase and its receptor LIMP2. The GBA1-GRN complex has also been detected in lung tissue from mice.
Synonyms: GCase-PGRN complex
Functions: lysosome; ceramide biosynthetic process
Disease: Aged GRN null mice spontaneously develop Gaucher-like phenotypes.
